KNG1: pathway-derived functional interactions
Reactome functional interaction network. Organism: Homo sapiens.

KNG1 acts on [activation, catalysis] F12.
KNG1 acts on [activation, same complex, shared input] C1QBP, KLKB1.
KNG1 acts on and is acted on by [activation, catalysis, same complex, shared input] FAM20C.
KNG1 inhibits (-) [inhibition] NOS1.
KNG1 is acted on by [activation] FAM20A.
KNG1 is acted on by [catalysis, shared input] CYSLTR1, CYSLTR2.
KNG1 is acted on by [catalysis] PRCP.
KNG1 is functionally linked, without direction, to [same complex, shared input] BDKRB1, BDKRB2, DKFZP686O088, GNA11, GNA14, GNA15, GNAI1, GNAI2, GNAI3, GNAQ, GNAT3, GNB1, GNG2, ITGAM, ITGB2, SDC2.
KNG1 is inhibited by (-) [inhibition] GPSM1, GPSM3.